# TLX1 (T cell leukemia homeobox 1)

Organism: Homo sapiens
Source: TRRUST v2
Content: regulatory links found by sentence-based text mining and checked by hand

Activated targets (2):
- MYC (MYC proto-oncogene, bHLH transcription factor): PMID 20618946
- NR4A3 (nuclear receptor subfamily 4 group A member 3): PMID 15384172

Targets, direction not stated (2):
- FHL1 (four and a half LIM domains 1): PMID 18073142
- ALDH1A1 (aldehyde dehydrogenase 1 family member A1): PMID 18073142, 18082256
